Caption: (A) The centrosome cycle is entrained with the cell cycle. Similar to the chromosomes, centrosomes duplicate in S-phase. Centrosome maturation, the recruitment of PCM and concordant increase in MTOC activity, occurs during G2 and into M-phase to support the elaboration of the bipolar mitotic spindle. Centrosome activity attenuates in late mitosis such that each centrosome that segregates to a daughter cell (G1) is associated with a basal level of PCM. (B) Activation of the DNA damage response pathway leads to centrosome dysfunction (e.g., inactivation in Drosophila embryos and fragmentation or amplification in mammalian cells) and triggers a block to mitotic entry. (C) Centrosome dysfunction can itself alter cell cycle progression. In some cells, a centrosome integrity checkpoint impedes interphase progression by triggering a G1 arrest.
Paper: Centrosomes are multifunctional regulators of genome stability. Dorothy A. Lerit, et al. Chromosome Res. ;24(1):5-17. PMC4726469, F3
Pathway figure: Centrosomes are multifunctional regulators of genome stability
